Relations of Homo sapiens ARMC7 in Comparative Toxicogenomics Database, through Pathway Commons

ARMC7 is affected by 2-methylcholine [PMID 21179406]; CH-223191 [PMID 28655636]; Resveratrol [PMID 23557933]; aristolochic acid A [PMID 33212167]; atrazine [PMID 22378314]; calcitriol [PMID 21592394]; copper(II) sulfate [PMID 19549813]; doxorubicin [PMID 29803840]; hydrogen peroxide [PMID 18951874]; iron dichloride [PMID 35984750]; leflunomide [PMID 28988120]; methyl methanesulfonate [PMID 23649840, 26011545]; temozolomide [PMID 31758290]; testosterone [PMID 21592394]; thimerosal [PMID 27188386]; urethane [PMID 28818685].